Automatic matches of the figure's words to Drosophila melanogaster gene names (unchecked): PGRP-LC, imd, rip, Dredd, Ank, Rel
Automatic matches of the figure's words to Homo sapiens gene names (unchecked): TNF, FADD, TRAF2, REL, RELA
Automatic matches of the figure's words to Mus musculus gene names (unchecked): Tnf, Rip, Fadd, Traf2, Ank, Rel, Rela

Caption: The immune deficiency (IMD) pathway in fruit fly and the TNF pathway in the mouse. (A) The IMD pathway in Drosophila melanogaster is activated by Gram-negative bacteria and certain Gram-positive bacilli. The intracellular adaptor protein immune deficiency (Imd) interacts with the Drosophila Fas-associated death domain (dFADD) and the death-related ced-3/Nedd2-like caspase (DREDD) that cleaves Imd, which is then activated by K63 ubiquitination. This leads to the activation of the transforming growth factor beta activated kinase 1 (TAK1) that in turn activates the D. melanogaster inhibitor of kinase kinase ß and γ complex (dmIKKßγ). Activation results in the translocation of the nuclear factor-kappa B (NF-κB) transcription factor Relish (Rel) Dorsal to the nucleus which induces the transcription of antimicrobial peptide (AMP) genes, such as Diptericin. (B) The tumor necrosis factor (TNF) pathway in M. musculus is activated by TNF alpha (TNF-α) which binds and activates the transmembrane receptors R1 (TNFR1) and recruits the receptor-interacting protein (RIP) and TNF receptor-associated factor 2 (TRAF2). TRAF2 employs mitogen-activated protein kinase kinase kinase 3 (MEKK3) which in turn activates the inhibitor of kinase kinase ß and γ complex (IKKßγ), which results to the translocation of NF-κB transcription factors p50 and Rel A. The latter translocation induces expression of several genes that are involved to immunity and inflammation.
Paper: Nuclear Factor-Kappa B and Alzheimer Disease, Unifying Genetic and Environmental Risk Factors from Cell to Humans. Simon Vann Jones, et al. Front Immunol. 2017;8:1805. PMC5732234, F2
Pathway figure: The immune deficiency (IMD) pathway in fruit fly and the TNF pathway in the mouse
